Pathway: D-alanine biosynthesis
Organism: Latilactobacillus sakei subsp. sakei (strain 23K) (Lactobacillus sakei subsp. sakei)

Class: Amino-acid biosynthesis

Sub-pathway: D-alanine from L-alanine
Step 1 of 1: Alanine racemase, gene alr (LCA_1613), UniProt Q38V64, EC 5.1.1.1
  L-alanine = D-alanine [RHEA:20249]
  Cofactors: pyridoxal 5'-phosphate
  Function: Catalyzes the interconversion of L-alanine and D-alanine. May also act on other amino acids.
  Evidence for the pathway: by sequence model
